CHPF2 (Homo sapiens): relations recorded in KEGG
The pairs below are inferred automatically from reactions and complexes. Any citations are for those, not for the pair itself.

CHPF2 catalyses a step that follows the step catalysed by B3GLCT; B4GALT5; ENTPD3; EXTL3; GBGT1; GCNT3; GCNT4; GXYLT1; GYS2; LFNG; MGAT5B; OGT; PLOD3; PNPT1; POGLUT1; POMGNT1.
CHPF2 catalyses a step that precedes the step catalysed by AK3; B3GLCT; ENTPD3; ENTPD5; EXTL3; GBGT1; GCNT3; GCNT4; GXYLT1; LFNG; MGAT5B; OGT; PLOD3; PNPT1; POGLUT1; POMGNT1.